Relations of Homo sapiens FYN in Comparative Toxicogenomics Database, through Pathway Commons
Pathway Commons computed the links between genes from records about chemicals. Many just mean that two genes share a chemical or a treatment in the cited papers.

FYN changes the state of STAT1 [PMID 9153303, 9355737, 10358045, 11369651, 12481435, 15007386 and 8 more].
FYN controls expression of IRF1; IRF7 [PMID 19994902].
FYN has its expression controlled by CAV1; NOG [PMID 27188386].
FYN has its state changed by CAT [PMID 14572611]; LCK [PMID 17709503].
FYN is affected by (-)-epigallocatechin 3-gallate [PMID 22079256]; (R,R,R)-alpha-tocopherol [PMID 14572611]; 17beta-estradiol [PMID 19619570, 20106945]; 2,3,7,8-tetrachlorodibenzodioxine [PMID 19619570, 25975270]; 2-methylcholine [PMID 21179406]; 3,3',4,4',5-pentachlorobiphenyl [PMID 24709675]; 4,4'-sulfonyldiphenol [PMID 31601247]; 5-aza-2'-deoxycytidine [PMID 16367923, 18337055, 19151715]; 5-azacytidine [PMID 21245298]; Arsenic [PMID 25304211]; CGP 52608 [PMID 28238834]; Copper [PMID 20971185]; Dasatinib; FR900359 [PMID 37730182]; L-ascorbic acid [PMID 14572611]; N-Nitrosopyrrolidine [PMID 32234424]; N-acetyl-L-cysteine [PMID 12902192]; N-methyl-N'-nitro-N-nitrosoguanidine [PMID 12634122]; Nicotine [PMID 17709503]; O-methyleugenol [PMID 32234424]; PP2 [PMID 14572611]; Resveratrol [PMID 21467134]; Rosiglitazone [PMID 25572481]; Salinomycin [PMID 19682730]; aflatoxin B1 [PMID 19770486, 20106945, 22100608].
FYN is affected by aldehyde [PMID 25014914]; all-trans-retinoic acid [PMID 15498508, 21934132, 33167477]; antimycin A [PMID 33512557]; benzo[a]pyrene [PMID 19770486, 20064835, 20106945, 27901495, 32234424]; benzo[a]pyrene diol epoxide I [PMID 19150397, 20018196]; bisphenol A [PMID 31601247]; butanal [PMID 26079696]; calcium dichloride [PMID 25824407]; carmustine [PMID 15980968]; chromium(6+) [PMID 12902192, 19994902]; cisplatin [PMID 19561079, 27392435]; copper(II) sulfate [PMID 19549813]; cyclophosphamide [PMID 17403535]; cyclosporin A [PMID 20106945]; cytarabine [PMID 21198554]; deguelin [PMID 33512557]; diazinon [PMID 22964155]; dorsomorphin [PMID 27188386]; doxorubicin [PMID 29803840]; ethanol [PMID 18182400]; fulvestrant [PMID 31601247]; glutathione [PMID 14572611]; methylparaben [PMID 31745603]; nickel atom [PMID 24768652, 25583101]; nickel sulfate [PMID 16780908].
FYN is affected by paracetamol [PMID 22230336, 29067470, 33387578]; pentanal [PMID 26079696]; phenylarsine oxide [PMID 9546377]; picoxystrobin [PMID 33512557]; pinostrobin [PMID 37777166]; piroxicam [PMID 21858171]; polycyclic arene [PMID 10706243]; ponatinib [PMID 19878872]; potassium chromate [PMID 22079256]; potassium dichromate [PMID 14572611]; propanal [PMID 26079696]; rigosertib [PMID 25472472]; rotenone [PMID 33512557]; sodium arsenite [PMID 12016162, 16014739, 18182400, 29301061, 34032870]; succimer [PMID 26378955]; sunitinib [PMID 31533062]; tamibarotene [PMID 15498508]; tebufenpyrad [PMID 33512557]; trichostatin A [PMID 24935251, 26272509, 27188386, 28542535]; urethane [PMID 28818685]; valproic acid [PMID 23179753, 24383497, 24935251, 26272509, 27188386, 28001369 and 1 more].
FYN is in a complex with RORA.